CCDC134
Organism: Homo sapiens
Identifier: Q9H6E4
Protein name: Coiled-coil domain-containing protein 134

Regulation collected from pathway and interaction resources:
Binding partners, no direction known: UBQLN4 [HPRD, SPIKE; PMID 16713569]

Intercellular roles and location: ecm, intracellular, secreted